thenalidine
organism not stated, Comparative Toxicogenomics Database, MeSH C005795

Interactions in context:
- thenalidine binds to and results in decreased activity of HRH1 protein (PMID 6141553)
